Reaction: 2 a reduced flavin (MNXM728238) + 2 O2 (MNXM735438) + 11-hydroxyferruginol (MNXM745645) = 2 an oxidized flavin (MNXM729100) + 11-hydroxysugiol (MNXM745658) + 3 H2O (WATER)
Not balanced or not checked.
Compounds:
- a reduced flavin (MNXM728238; chebi:62787), C12H11N4O2*, charge 0, SMILES [*]N1C2=CC(C)=C(C)C=C2NC2=C1NC(=O)NC2=O
- O2 (MNXM735438; chebi:15379), O2, charge 0, SMILES O=O
- 11-hydroxyferruginol (MNXM745645; chebi:138942), C20H30O2, charge 0, SMILES CC(C)C1=C(O)C(O)=C2C(=C1)CC[C@H]1C(C)(C)CCC[C@]21C
- an oxidized flavin (MNXM729100; chebi:60531), C12H8N4O2*, charge -1, SMILES [*]N1C2=CC(C)=C(C)C=C2N=C2C(=O)[N-]C(=O)N=C21
- 11-hydroxysugiol (MNXM745658; chebi:138962), C20H28O3, charge 0, SMILES CC(C)C1=CC2=C(C(O)=C1O)[C@@]1(C)CCCC(C)(C)[C@@H]1CC2=O
- H2O (WATER; mnx:WATER), H2O, charge 0, SMILES [H]O[H]

The same reaction in each source database:
- MetaCyc: 11-hydroxyferruginol + 2 a reduced [NADPH-hemoprotein reductase] + 2 dioxygen => 11-hydroxysugiol + 2 an oxidized [NADPH-hemoprotein reductase] + 3 H2O

Names: sugiol synthase
EC numbers: 1.14.14.65 (sugiol synthase)
Source identifiers: MetaCyc RXN-18902
MetaNetX MNXR164124
